SSR4: innate immunity interactions
Curated in InnateDB. Organism: Homo sapiens.

- ADRB2 physically associates with SSR4 (physical association). coimmunoprecipitation, epithelial cell, embryonic kidney cell line, PMID 23798571
- BMI1 physically associates with SSR4 (physical association). coimmunoprecipitation, epithelial cell, prostate gland, PMID 24457600
- SUZ12 physically associates with SSR4 (physical association). anti bait coimmunoprecipitation, epithelial cell, prostate gland, PMID 24457600